enabled by CPX-771 Scer
Organism: Saccharomyces cerevisiae S288C
Type: Gene Ontology causal activity model

Other statements:
- CPX-771 (part of 90S preribosome) [PMID 17515605]

Gene products: CPX-771